Pathway figure: Intracellular transport pathway of Shiga toxin
Paper: Shiga toxin and its use in targeted cancer therapy and imaging. Nikolai Engedal, et al. Microb Biotechnol. 2011 Jan;4(1):32-46. PMC3023029, F2
Text mining of the figure suggests these Homo sapiens genes: SYK, CDC42, SNX2, SNX1, ARHGAP21, SNX8, EHD3, ARL1, VAMP3, VTI1A, RAB6A, YKT6, RAB33B, RAB43

Caption: The intracellular transport pathway of Shiga toxin. Upon binding to the receptor Gb3, Shiga toxin is taken in by both clathrin‐dependent and clathrin‐independent pathways, and the toxin–receptor complex is transported in a retrograde manner from early endosomes (EE) to the trans‐Golgi network (TGN), the Golgi apparatus and further to the endoplasmic reticulum (ER). The enzymatically active A1 fragment is then translocated into the cytosol where its N‐glycosidase activity irreversibly modifies the ribosomal 28S RNA, which leads to inhibition of protein synthesis. Components reported to be involved in Stx transport are indicated at each step along the pathway (for references see ; ; ; ; ).
